One subsystem of Oliveira2022 - GSM Model of the Xylella fastidiosa’s_iMS508 (BioModels MODEL2205020002), a genome-scale metabolic model of Xylella fastidiosa: 14 reactions and 18 genes.

- 2-Phospho-D-glycerate <=> Phosphoenolpyruvate + H2O in the cytoplasmic. 2-Phospho-D-glycerate<=>Phosphoenolpyruvate+H2O (EC 4.2.1.11), encoded by eno.
- ADP + Phosphoenolpyruvate => ATP + Pyruvate in the cytoplasmic. ADP+Phosphoenolpyruvate=>ATP+Pyruvate (EC 2.7.1.40), encoded by B9J09_RS10375.
- CoA + NAD+ + Pyruvate => CO2 + NADH + H+ + Acetyl-CoA in the cytoplasmic. Pyruvate+CoA+NAD+=>Acetyl-CoA+CO2+NADH+H+ (EC 2.3.1.12, 1.2.4.1, 1.8.1.4), encoded by (B9J09_RS02605 and B9J09_RS10170 and B9J09_RS10165) or (B9J09_RS02605 and B9J09_RS07125 and B9J09_RS10165).
- Acetate + CoA + ATP <=> Diphosphate + AMP + Acetyl-CoA in the cytoplasmic. ATP+Acetate+CoA<=>AMP+Diphosphate+Acetyl-CoA (EC 6.2.1.1), encoded by B9J09_RS03670.
- NADP+ + Ethanol <=> NADPH + Acetaldehyde + H+ in the cytoplasmic. Ethanol+NADP+<=>Acetaldehyde+NADPH+H+ (EC 1.1.1.2, 1.1.1.71), encoded by B9J09_RS03115 or B9J09_RS09035.
- D-Glucose 1-phosphate <=> D-Glucose 6-phosphate in the cytoplasmic. D-Glucose1-phosphate<=>D-Glucose6-phosphate (EC 5.4.2.2), encoded by B9J09_RS01170.
- D-Glucose 6-phosphate <=> D-Fructose 6-phosphate in the cytoplasmic. D-Glucose6-phosphate<=>D-Fructose6-phosphate (EC 5.3.1.9), encoded by pgi.
- 2-Phospho-D-glycerate <=> 3-Phospho-D-glycerate in the cytoplasmic. 2-Phospho-D-glycerate<=>3-Phospho-D-glycerate (EC 5.4.2.12, 5.4.2.11), encoded by gpmA.
- ATP + 3-Phospho-D-glycerate <=> 3-Phospho-D-glyceroyl phosphate + ADP in the cytoplasmic. ATP+3-Phospho-D-glycerate<=>ADP+3-Phospho-D-glyceroylphosphate (EC 2.7.2.3), encoded by B9J09_RS10385.
- D-Glyceraldehyde 3-phosphate + Orthophosphate + NAD+ <=> 3-Phospho-D-glyceroyl phosphate + NADH + H+ in the cytoplasmic. D-Glyceraldehyde3-phosphate+Orthophosphate+NAD+<=>3-Phospho-D-glyceroylphosphate+NADH+H+ (EC 1.2.1.59, 1.2.1.12), encoded by B9J09_RS01990.
- D-Glucose + ATP => ADP + D-Glucose 6-phosphate in the cytoplasmic. ATP+D-Glucose=>ADP+D-Glucose6-phosphate (EC 2.7.1.2), encoded by B9J09_RS09330.
- D-Fructose 1,6-bisphosphate + Orthophosphate => Diphosphate + D-Fructose 6-phosphate in the cytoplasmic. Diphosphate+D-Fructose6-phosphate<=>Orthophosphate+D-Fructose1,6-bisphosphate (EC 2.7.1.90), encoded by B9J09_RS01215.
- D-Fructose 1,6-bisphosphate <=> D-Glyceraldehyde 3-phosphate + Glycerone phosphate in the cytoplasmic. D-Fructose1,6-bisphosphate<=>Glyceronephosphate+D-Glyceraldehyde3-phosphate (EC 4.1.2.13), encoded by B9J09_RS10365.
- D-Glyceraldehyde 3-phosphate <=> Glycerone phosphate in the cytoplasmic. D-Glyceraldehyde3-phosphate<=>Glyceronephosphate (EC 5.3.1.1), encoded by B9J09_RS01365.

Genes: eno, B9J09_RS03670, B9J09_RS10385, B9J09_RS03115, B9J09_RS09035, B9J09_RS01990, pgi, B9J09_RS01170, gpmA, B9J09_RS01365, B9J09_RS10375, B9J09_RS09330, B9J09_RS02605, B9J09_RS10170, B9J09_RS10165, B9J09_RS07125, B9J09_RS01215, B9J09_RS10365

Subsystem: Glycolysis / Gluconeogenesis